Pathway: tRNA-queuosine biosynthesis
Organism: Rhizobium etli (strain CIAT 652)

Class: tRNA modification

Member: S-adenosylmethionine:tRNA ribosyltransferase-isomerase, gene queA (RHECIAT_CH0002168), UniProt B3PZR1, EC 2.4.99.17
  7-aminomethyl-7-carbaguanosine(34) in tRNA + S-adenosyl-L-methionine = epoxyqueuosine(34) in tRNA + adenine + L-methionine + 2 H(+) [RHEA:32155]
  Location: Cytoplasm
  Function: Transfers and isomerizes the ribose moiety from AdoMet to the 7-aminomethyl group of 7-deazaguanine (preQ1-tRNA) to give epoxyqueuosine (oQ-tRNA).
  Evidence for the pathway: by sequence model
Member: NADPH-dependent 7-cyano-7-deazaguanine reductase, gene queF (RHECIAT_CH0003229), UniProt B3PV52, EC 1.7.1.13
  7-aminomethyl-7-carbaguanine + 2 NADP(+) = 7-cyano-7-carbaguanine + 2 NADPH + 3 H(+) [RHEA:13409]
  Location: Cytoplasm
  Function: Catalyzes the NADPH-dependent reduction of 7-cyano-7-deazaguanine (preQ0) to 7-aminomethyl-7-deazaguanine (preQ1).
  Evidence for the pathway: by sequence model
